Brain pericyte biology: from physiopathological mechanisms to potential therapeutic applications in ischemic stroke
Brain pericyte biology: from physiopathological mechanisms to potential therapeutic applications in ischemic stroke. Jiaqi Fu, et al. Front Cell Neurosci. 2023;17:1267785. PMC10536258, F3

Paracrine characteristics of cerebrovascular pericytes. (1) participation in angiogenesis and maturation: this biological process is mainly due to the communication between pericytes and endothelial cells. VEGF/VEGFR1 pathway is mainly involved in vascular budding, PDGF-BB-PDGFR-β pathway is mainly involved in vascular stability, and TGF-β pathway is mainly involved in vascular maturation; (2) maintenance of the blood–brain barrier permeability: Ang/Tie2 and MFSD2A pathways play a crucial role in regulating the vascular permeability, Sonic Hedgehog from astrocytes can also stabilize the permeability of the blood–brain barrier by acting on endothelial cells; (3) regulation of capillary blood flow: prostaglandin E2 released by astrocytes can actively relax pericytes, but this process requires the release of NO to inhibit the synthesis of 20-HETE which constricts blood vessels; (4) regulation of neuroinflammation: this process mainly involves the communication between endothelial cells, pericytes and astrocytes. Pericytes promote the activation of astrocytes and promote the expression of pro-inflammatory factors in endothelial cells by secreting IL-1β and TNF-α, and pericytes also can release CXCL1 on white blood cells. Abbreviated specification: VEGFA-vascular endothelial growth factor A; VEGFR1: Vascular endothelial growth factor receptor 1; VEGFR2: Vascular endothelial growth factor receptor 2; VEGF-A165:vascular endothelial growth factor A165; PDGFRβ: Platelet-derived growth factor receptor-β; PDGF-BB: Platelet-Derived Growth Factor BB; TGFβ: Transforming growth factor beta; TGFβ-R2: Transforming growth factor beta, type II receptor; Ang1: angiopoietin-1; Tie2: TEK receptor tyrosine kinase; MFSD2A: major facilitator superfamily domain-containing protein 2a; 20-HETE: 20-hydroxy Arachidonic Acid; IL-1β: interleukin-1β; IL-1: interleukin-1; IL-6: interleukin-6; IL-12: interleukin-12; TNFα: tumor necrosis factor α; CXCL1: Recombinant Human C-X-C Motif Chemokine 1; MCP-1: Monocyte Chemotactic Protein 1.

Possible Homo sapiens genes, matched automatically to the figure's text: VEGFA, IL19, CXCL1
